Central illustration
Blockade of Cardiac Proton Pump Impairs Ventricular Remodeling Through a Superoxide-DDAH-Dependent Pathway in Infarcted Rats . Wei-Ting Chen, et al. Acta Cardiol Sin. 2019 Mar;35(2):165-178. PMC6434409, Figure 7

Central illustration. Schematic representation illustrates the involvements of PPI and its related components in DDAH-related ventricular remodeling in postinfarcted rats. PPIs increase superoxide production through vitamin C-related decreased uptake. Thereby, attenuated DDAH activity increases ADMA levels and subsequent decreases eNOS activity. Inhibition of these signaling pathways by their respective inhibitors is indicated by the vertical lines. RONS, reactive oxygen and nitrogen species. ADMA, asymmetric dimethylarginine; DDAH2, dimethylarginine dimethylaminohydrolase 2; LV, left ventricular; NOS, nitric oxide synthase; PPI, proton pump inhibitors; p-eNOS, phosphorylated-eNOS; RONs, reactive oxygen and nitrogen species; Vit C, vitamin C.
